Regulated operon: cgeAB
Organism: Bacillus subtilis 168
Source: DBTBS 4.1

Genes; Synonyms; Direction; Genome position; function, COG ID and conserved groups, where given
cgeA; cgeAA; +; 2148676..2149077
cgeB; cgeAB; +; 2149084..2150037; COG4641S
Operon evidence: Northern blotting (1.4 kb transcript)
Reference: Roels S & Losick R (1995)
Comments: A shorter 1.0 kb transcript was also detected, which may be due to a terminator inside the cgeB coding region, or a processing or degradation product of the 1.4 kb transcript.
Binding factor
Regulation; Location; Absolute position; Binding seq.(cis-element); Experimental evidence
GerE; Positive; -72:-41; 2148574..2148605; AATAGATGAAAAATAGATCAGGTACGGCGTTC
Roels S, et al. (1995): HB
GerE; Positive; -83:-52; 2148563..2148594; CATTTTCCTTAAATAGATGAAAAATAGATCAG
Roels S, et al. (1995): HB
GerE; Positive; -100:-69; 2148546..2148577; CTCCATTAAAAAATCAGCATTTTCCTTAAATA
Roels S, et al. (1995): HB
GerE; Positive; -126:-95; 2148520..2148551; TCGATTTATGGTATAGGCTATGTCCACTCCAT
Roels S, et al. (1995): HB
GerE; Positive; -148:-117; 2148498..2148529; CTGTTTCACAATATGTGCGACTTCGATTTATG
Roels S, et al. (1995): HB
SigK; Promoter; -43:+5; 2148603..2148650; TTCGACTCATACCAAATAACAGCCGGAAGAATATGAATAACGTGAGTT
Roels S, et al. (1995): PE NB DB
YlbO; Positive; ND; ND; ND
Kuwana R, et al. (2005): SDS NB DB
Terminator sequence; Absolute position; Position from stop codon; Free energy [kcal/mol]
Downstream of
AAAAATCGTTCATTGCTATGAACGATTTTTTTATTCATAG >>>>>>>> <<<<<<<<
cgeB
